fenbuconazole
Homo sapiens, Comparative Toxicogenomics Database, MeSH C504383

Fenbuconazole results in increased expression of mRNA:
- ACTB, CALR, CD63, COMT, EEF1A1, FCER1G, GAPDH, HSPA1A, HSPD1, MAPK3, MMP12, MPG, OAT, PLAT, POU2F1, RPL27, RPS19, RPS3A, RPS7, SORD, TGFB3, TUBA1B, VMP1 (PMID 15942997)

Fenbuconazole results in decreased expression of mRNA:
- C5AR1, CYP7A1, ICAM1, MSH3, SULT1A1 (PMID 15942997)

Fenbuconazole results in decreased activity of protein:
- CYP19A1 (PMID 16996190)

Fenbuconazole results in increased activity of protein:
- NR1I2 (PMID 16565514)

Interactions in context:
- fenbuconazole binds to and results in increased activity of ESR1 protein (PMID 16626760)
- fenbuconazole binds to and results in increased activity of ESR2 protein (PMID 16626760)

Effects on cell and tissue processes:
- fenbuconazole affects androgen receptor signaling pathway, in Cell Line (PMID 39365753)
- fenbuconazole results in increased cellular response to DNA damage stimulus, in Hep G2 Cells (PMID 19591892)
- fenbuconazole affects intracellular estrogen receptor signaling pathway, in Cell Line (PMID 39365753)
- fenbuconazole results in increased positive regulation of cell death, in Trophoblasts, Cells, Cultured (PMID 40434365)
- fenbuconazole affects regulation of steroid biosynthetic process, in Adrenal Cortex, Cell Line, Tumor (PMID 26781511)
